Type: chemical
Organism: Homo sapiens

Targets:
[this chemical] down-regulates the activity of HRH1 by chemical inhibition. PMID 12781173, PMID 18446005
[this chemical] down-regulates the activity of HRH3 by chemical inhibition. PMID 12781173

Regulator: chlorphenamine
Identifier: CHEBI:52010